SFTA2 (Homo sapiens): relations recorded in Comparative Toxicogenomics Database
Pathway Commons computed the links between genes from records about chemicals. Many just mean that two genes share a chemical or a treatment in the cited papers.

SFTA2 is affected by (+)-catechin [PMID 24763279]; CGP 52608 [PMID 28238834]; Resveratrol [PMID 23557933]; benzo[a]pyrene [PMID 27901495]; cadmium atom [PMID 23369406]; hydroquinone [PMID 31256213]; permethrin [PMID 37047231]; progesterone [PMID 21540246].
SFTA2 is in a complex with RORA.